STRAP (Homo sapiens): relations recorded in PhosphoSitePlus

STRAP has its phosphorylation controlled by MAP3K5 [PMID 19880523, 21406692, 29783958].